iIS312_Amastigote: Glycine, Serine, and Threonine Metabolism
Organism: Trypanosoma cruzi Dm28c
2 reactions and 2 genes.

- Acetyl-CoA + Glycine <-> L-2-Amino-3-oxobutanoate + CoA in the mitochondria. Glycine C-acetyltransferase (EC 2.3.1.29, 2.3.1.37), encoded by TCDM_09537.
- NAD+ + L-Threonine -> L-2-Amino-3-oxobutanoate + H+ + NADH in the mitochondria. L-threonine 3-dehydrogenase, mitochondrial (EC 1.1.1.103), encoded by TCDM_01461.

Genes: TCDM_09537, TCDM_01461